Organism: Clostridium kluyveri (strain ATCC 8527 / DSM 555 / NBRC 12016 / NCIMB 10680 / K1)

Member: Phosphate acyltransferase, gene plsX (CKL_1394), UniProt A5N805, EC 2.3.1.274
  a fatty acyl-[ACP] + phosphate = an acyl phosphate + holo-[ACP] [RHEA:42292]
  Location: Cytoplasm
  Evidence for the pathway: by sequence model

Pathway: phospholipid metabolism (lipid metabolism) in Clostridium kluyveri (strain ATCC 8527 / DSM 555 / NBRC 12016 / NCIMB 10680 / K1).
